One subsystem of iECNA114_1301, a genome-scale metabolic model of Escherichia coli NA114: 2 reactions and 2 genes.
The model file names no subsystems; reactions are grouped by the subsystem or pathway that their identifiers have in BiGG, VMH, KEGG or MetaCyc, so a group may be only a fragment of its pathway.

- Iron [extracellular space] <-> Iron [periplasm]. Iron transporter, encoded by ECNA114_2043 or ECNA114_2042.
- Iron [periplasm] <-> Iron [cytosol]. Iron transporter, encoded by ECNA114_2043 or ECNA114_2042.

Subsystem: iron metabolism